A human gene variant entry

## Variations
* mutations; OmimVar: 613976

## Networks
* Interstrand crosslink repair (nt06508)

## Diseases
* Fanconi anemia (H00238)

The variant described above: FANCE mutation
KEGG variant 2178v1, Homo sapiens
Type: Loss of function
Gene: FANCE  FA complementation group E

## References
* Waisfisz Q et al. The Fanconi anemia group E gene, FANCE, maps to chromosome 6p. Am J Hum Genet 64:1400-5 (1999) doi:10.1086/302385
* de Winter JP et al. Isolation of a cDNA representing the Fanconi anemia complementation group E gene. Am J Hum Genet 67:1306-8 (2000) doi:10.1016/S0002-9297(07)62959-0
